Staphylococcus aureus N315 (BioModels MODEL2007150001): Primary bile acid biosynthesis
Organism: Staphylococcus aureus
7 reactions and 1 gene.
The model assigns no subsystems; reactions are grouped by the KEGG pathway of their KEGG reaction, so a group may be only a fragment of its pathway.

1. Propanoyl-CoA:acetyl-CoA C-acyltransferase, EC 2.3.1.176
   Propanoyl-CoA + Choloyl-CoA <-> CoA + 3alpha,7alpha,12alpha-Trihydroxy-5beta-24-oxocholestanoyl-CoA  (cytosol)

2. Propanoyl-CoA:acetyl-CoA C-acyltransferase, EC 2.3.1.176
   Propanoyl-CoA + C05461 <-> CoA + 3alpha,7alpha-Dihydroxy-5beta-24-oxocholestanoyl-CoA  (cytosol)

3. choloyl-CoA hydrolase, EC 3.1.2.27
   Choloyl-CoA + H2O <-> Cholic acid + CoA  (cytosol)

4. Taurocholate amidohydrolase, EC 3.5.1.24
   Taurocholate + H2O <-> Cholic acid + Taurine  (cytosol)
   Genes: SA0264

5. chenodeoxycholoyltaurine amidohydrolase, EC 3.5.1.24, 3.5.1.74
   Taurochenodeoxycholate + H2O <-> Chenodeoxycholate + Taurine  (cytosol)
   Genes: SA0264

6. Glycochenodeoxycholate amidohydrolase, EC 3.5.1.24
   Glycochenodeoxycholate + H2O <-> Chenodeoxycholate + Glycine  (cytosol)
   Genes: SA0264

7. Glycocholate amidohydrolase, EC 3.5.1.24
   Glycocholate + H2O <-> Cholic acid + Glycine  (cytosol)
   Genes: SA0264